Candidate Homo sapiens genes, from OCR of the figure and alias matching: HK1, BCKDK, FAS, GAPDH, PPCS, PANK1, PPAT, PPCDC

Caption: Schematic model of the role of protein kinases in glycolysis, the TCA cycle, and the pantothenate pathways in T. gondii. The GT1 transporter is responsible for the internalization of glucose to the cytosol. Kinases in the cytosol, apicoplast, and mitochondria are highlighted and listed. The apicoplast displays a PEP transporter represented as APT in Toxoplasma and TPT in Plasmodium. The extrusion of excessive lactate and pyruvate produced by glycolysis is exported by the FNT transporter, contributing to the acidification of the parasitophorous vacuole and parasite release. Tachyzoites can synthesize or import pantothenate (Pan) from the host cell, but the Pan transporter is still uncharacterized (UNC). Besides the kinases that act in glycolysis, mitochondria, and apicoplast, kinases in the pantothenate pathway are also important in converting pantothenate to coenzyme-A (CoA) used in other biochemical pathways.
Paper: Protein kinases on carbon metabolism: potential targets for alternative chemotherapies against toxoplasmosis. Denis Amilton dos Santos, et al. Front Cell Infect Microbiol. 2023;13:1175409. PMC10242022, F1
Pathway figure: Protein kinases on carbon metabolism: potential targets for alternative chemotherapies against toxoplasmosis
